Curated chemical-gene interactions, Comparative Toxicogenomics Database
Organism: Canis lupus lupus

Effects on cell and tissue processes:
- [ochratoxin A affects reactive oxygen species metabolic process] which results in increased abundance of the compound, in Madin Darby Canine Kidney Cells (PMID 34676619)
- Selenomethionine inhibits the reaction [[ochratoxin A affects reactive oxygen species metabolic process] which results in increased abundance of the compound], in Madin Darby Canine Kidney Cells (PMID 34676619)

Compound: Reactive Oxygen Species (MeSH D017382)
